Gene list: LATERAL_ROOT
Species: Arabidopsis thaliana
Database: PlantGSEA
Description: PO:0020121 lateral root
Collection: other

Genes (54):
- ABCB19 (ATP binding cassette subfamily B19)
- ABI3 (AP2/B3-like transcriptional factor family protein)
- AGL72 (K-box region and MADS-box transcription factor family protein)
- ATAF2 (NAC (No Apical Meristem) domain transcriptional regulator superfamily protein)
- ATDUF1 (agenet domain protein (DOMAIN OF UNKNOWN FUNCTION 724 1))
- BLOS1 (GCN5L1 family protein)
- CAT6 (cationic amino acid transporter 6)
- CEP2 (Cysteine proteinases superfamily protein)
- CEP3 (Cysteine proteinases superfamily protein)
- CKX1 (cytokinin oxidase/dehydrogenase 1)
- CKX5 (cytokinin oxidase 5)
- CLE22 (CLAVATA3/ESR-RELATED 22)
- CLE4 (CLAVATA3/ESR-RELATED 4)
- CUL3 (cullin 3)
- CYCA2;3 (CYCLIN A2;3)
- DUF2 (agenet domain protein (DOMAIN OF UNKNOWN FUNCTION 724 2))
- DUF4 (hypothetical protein (DOMAIN OF UNKNOWN FUNCTION 724 4))
- DUF5 (polyribonucleotide phosphorylase, putative (DOMAIN OF UNKNOWN FUNCTION 724 5))
- DUF7 (agenet domain protein (DOMAIN OF UNKNOWN FUNCTION 724 7))
- DUF9 (agenet domain protein (DOMAIN OF UNKNOWN FUNCTION 724 9))
- ECT1 (evolutionarily conserved C-terminal region 1)
- EXPA1 (expansin A1)
- EXPA15 (expansin A15)
- EXPA16 (expansin A16)
- EXPA4 (expansin A4)
- GAMMA-TIP (gamma tonoplast intrinsic protein)
- HAK5 (high affinity K+ transporter 5)
- HB6 (homeobox protein 6)
- HEMD (uroporphyrinogen-III synthase family protein)
- LNG1 (longifolia1)
- LNG2 (longifolia2)
- MAP18 (microtubule-associated protein 18)
- MGT2 (magnesium transporter 2)
- MGT3 (magnesium transporter 3)
- MGT4 (magnesium transporter 4)
- MGT7 (magnesium transporter 7)
- MIRO1 (MIRO-related GTP-ase 1)
- MIRO2 (MIRO-related GTP-ase 2)
- MYB28 (myb domain protein 28)
- MYB3R-4 (myb domain protein 3r-4)
- NLM1 (NOD26-like major intrinsic protein 1)
- RLK902
- RUS1 (root UVB sensitive-like protein (Protein of unknown function, DUF647))
- SK11 (SKP1-like 11)
- SK9 (SKP1-like 9)
- SKIP2 (SKP1/ASK1-interacting protein 2)
- SKP1 (S phase kinase-associated protein 1)
- SKP2B (RNI-like superfamily protein)
- TIP2;2 (tonoplast intrinsic protein 2;2)
- TIP2;3 (tonoplast intrinsic protein 2;3)
- UPS5 (ureide permease 5)
- USP (UDP-sugar pyrophosphorylase)
- XTH24 (xyloglucan endotransglucosylase/hydrolase 24)
- XTH9 (xyloglucan endotransglucosylase/hydrolase 9)
